RHEA:40771: ginsenosidase type IV

Enzyme classification: EC 3.2.1.194, ginsenosidase type IV
Equation: (20S)-ginsenoside Rg1 + H2O = (20S)-ginsenoside F1 + D-glucose
Left side:
- (20S)-ginsenoside Rg1 [ginsenoside Rg1]: CHEBI:67987; formula C42H72O14, charge 0; SMILES CC(C)=CCC[C@](C)(O[C@@H]1O[C@H](CO)[C@@H](O)[C@H](O)[C@H]1O)[C@H]1CC[C@]2(C)[C@@H]1[C@H](O)C[C@@H]1[C@@]3(C)CC[C@H](O)C(C)(C)[C@@H]3[C@@H](O[C@@H]3O[C@H](CO)[C@@H](O)[C@H](O)[C@H]3O)C[C@]12C
- H2O [water]: CHEBI:15377; formula H2O, charge 0; SMILES O
Right side:
- (20S)-ginsenoside F1 [ginsenoside F1]: CHEBI:77150; formula C36H62O9, charge 0; SMILES CC(C)=CCC[C@](C)(O[C@@H]1O[C@H](CO)[C@@H](O)[C@H](O)[C@H]1O)[C@H]1CC[C@]2(C)[C@@H]1[C@H](O)C[C@@H]1[C@@]3(C)CC[C@H](O)C(C)(C)[C@@H]3[C@@H](O)C[C@]12C
- D-glucose [D-glucopyranose]: CHEBI:4167; formula C6H12O6, charge 0; SMILES OC[C@H]1OC(O)[C@H](O)[C@@H](O)[C@@H]1O
Reaction SMILES (left to right): [H][C@]12C[C@@H](O)[C@]3([H])[C@@]([H])([C@](C)(CCC=C(C)C)O[C@@H]4O[C@H](CO)[C@@H](O)[C@H](O)[C@H]4O)CC[C@@]3(C)[C@]1(C)C[C@H](O[C@@H]1O[C@H](CO)[C@@H](O)[C@H](O)[C@H]1O)[C@@]1([H])C(C)(C)[C@@H](O)CC[C@]21C.[H]O[H]>>[H][C@]12C[C@@H](O)[C@]3([H])[C@@]([H])([C@](C)(CCC=C(C)C)O[C@@H]4O[C@H](CO)[C@@H](O)[C@H](O)[C@H]4O)CC[C@@]3(C)[C@]1(C)C[C@H](O)[C@@]1([H])C(C)(C)[C@@H](O)CC[C@]21C.OC[C@H]1OC(O)[C@H](O)[C@@H](O)[C@@H]1O
Status: approved, chemically balanced.
Cross-references: MetaCyc RXN-14582

Literature: PMID:22031031
